Glucans
Homo sapiens, Comparative Toxicogenomics Database, MeSH D005936

Interactions in context:
- [Butyric Acid co-treated with Glucans] results in increased secretion of CXCL8 protein (PMID 15196572)
